Curated chemical-gene interactions, Comparative Toxicogenomics Database
Organism: Gallus gallus

The compound results in decreased expression of protein:
- ACACA, HMGCR, SREBF1, SREBF2 (PMID 33248627)

The compound results in increased expression of protein:
- CPT1A, CYP7A1, NR1H3 (PMID 33248627)

The compound results in increased activity of protein:
- LIPC (PMID 33248627)

Effects on cell and tissue processes:
- the compound affects cholesterol metabolic process, in Plasma (PMID 33248627)
- [the compound affects cholesterol metabolic process] which results in decreased abundance of Cholesterol, in Plasma (PMID 33248627)
- the compound affects fatty acid metabolic process, in Plasma (PMID 33248627)
- the compound affects fatty acid metabolic process, in Liver (PMID 33248627)
- [the compound affects fatty acid metabolic process] which results in decreased abundance of Fatty Acids, Nonesterified, in Plasma (PMID 33248627)
- [the compound affects fatty acid metabolic process] which results in decreased abundance of Fatty Acids, Nonesterified, in Liver (PMID 33248627)
- the compound affects glycogen metabolic process, in Liver (PMID 33248627)
- [the compound affects glycogen metabolic process] which results in increased abundance of Glycogen, in Liver (PMID 33248627)
- the compound affects lipid droplet formation, in Liver (PMID 33248627)
- the compound affects thyroid hormone metabolic process, in Plasma (PMID 33248627)
- [the compound affects thyroid hormone metabolic process] which results in decreased abundance of Thyroxine, in Plasma (PMID 33248627)
- [the compound affects thyroid hormone metabolic process] which results in decreased abundance of Triiodothyronine, in Plasma (PMID 33248627)
- the compound affects triglyceride metabolic process, in Plasma (PMID 33248627)
- the compound affects triglyceride metabolic process, in Liver (PMID 33248627)
- [the compound affects triglyceride metabolic process] which results in decreased abundance of Triglycerides, in Plasma (PMID 33248627)
- [the compound affects triglyceride metabolic process] which results in decreased abundance of Triglycerides, in Liver (PMID 33248627)

Compound: nuciferine (MeSH C008692)
